L-phenylalanine degradation in Burkholderia orbicola (strain MC0-3)

Class: Amino-acid degradation

Sub-pathway: acetoacetate and fumarate from L-phenylalanine
Step 4 of 6: Homogentisate 1,2-dioxygenase, gene hmgA (Bcenmc03_0789), UniProt B1JWJ3, EC 1.13.11.5
  homogentisate + O2 = 4-maleylacetoacetate + H(+) [RHEA:15449]
  Cofactors: Fe cation
  Function: Involved in the catabolism of homogentisate (2,5-dihydroxyphenylacetate or 2,5-OH-PhAc), a central intermediate in the degradation of phenylalanine and tyrosine. Catalyzes the oxidative ring cleavage of the aromatic ring of homogentisate to yield maleylacetoacetate.
  Evidence for the pathway: by sequence model
